Agmatine biosynthesis
Signed pathway graph from Reactome. Organism: Homo sapiens.

H2O activates or gives rise to (+) Urea; Putrescine
L-arginine activates or gives rise to (+) Agmatine; CO2
Agmatine activates or gives rise to (+) Urea; Putrescine
ADC activates or gives rise to (+) CO2
AGMAT activates or gives rise to (+) Putrescine

Genes (1): AGMAT